CST26 (SGD:S000000246)
Organism: Saccharomyces cerevisiae S288C
Type: Gene Ontology causal activity model

Annotated activities:
- CST26 has acyltransferase activity [mutant phenotype: PMID 19796168]
- CST26 acts in phosphatidylinositol acyl-chain remodeling [mutant phenotype: PMID 19796168]
Other statements:
- CST26 (located in lipid droplet) [high throughput direct assay: PMID 14562095]